Reaction: an [Equine arteritis virus RNA-directed RNA polymerase] (MNXM12281) + an [Equine arteritis virus helicase] (MNXM12282) + an [Equine arteritis virus non-structural protein 11] (MNXM12283) + an [Equine arteritis virus non-structural protein 12] (MNXM12284) + an [Equine arteritis virus non-structural protein 5] (MNXM19439) + an [Equine arteritis virus non-structural protein 6] (MNXM19440) + an [Equine arteritis virus non-structural protein 7] (MNXM19441) + an [Equine arteritis virus non-structural protein 8] (MNXM19442) = an [Equine arteritis virus replicase polyprotein 1ab] (MNXM19437)
Not balanced or not checked.
Compounds:
- an [Equine arteritis virus RNA-directed RNA polymerase] (MNXM12281; metacycM:MONOMER-12965)
- an [Equine arteritis virus helicase] (MNXM12282; metacycM:MONOMER-12966)
- an [Equine arteritis virus non-structural protein 11] (MNXM12283; metacycM:MONOMER-12967)
- an [Equine arteritis virus non-structural protein 12] (MNXM12284; metacycM:MONOMER-12968)
- an [Equine arteritis virus non-structural protein 5] (MNXM19439; metacycM:MONOMER-12961)
- an [Equine arteritis virus non-structural protein 6] (MNXM19440; metacycM:MONOMER-12962)
- an [Equine arteritis virus non-structural protein 7] (MNXM19441; metacycM:MONOMER-12963)
- an [Equine arteritis virus non-structural protein 8] (MNXM19442; metacycM:MONOMER-12964)
- an [Equine arteritis virus replicase polyprotein 1ab] (MNXM19437; metacycM:MONOMER-12959)

The same reaction in each source database:
- ModelSEED: MONOMER-12959 = MONOMER-12961 + MONOMER-12962 + MONOMER-12963 + MONOMER-12964 + MONOMER-12965 + MONOMER-12966 + MONOMER-12967 + MONOMER-12968

Names: equine arterivirus serine peptidase; 3.4.21.114-RXN.c
EC numbers: 3.4.21.114 (equine arterivirus serine peptidase)
Source identifiers: ModelSEED rxn18085
MetaNetX MNXR174440
